Target: ERI1
Organism: Homo sapiens
Identifier: Q8IV48
Protein name: 3'-5' exoribonuclease 1

Regulation collected from pathway and interaction resources:
FOXP3 (Forkhead box protein P3) regulates transcription of ERI1 [HTRIdb; PMID 20554955]
Binding partners, no direction known: SLBP [HINT, SPIKE; PMID 14536070, 23329046, 25002523, 16189514]

Intercellular roles and location: intracellular